Eukaryotic translation initiation factor 4B (EIF4B) (Eukaryotic translation initiation factor 4B, EIF4B, UniProt P23588)

Organism: Homo sapiens

Function:
Required for the binding of mRNA to ribosomes. Functions in close association with EIF4-F and EIF4-A. Binds near the 5'-terminal cap of mRNA in presence of EIF-4F and ATP. Promotes the ATPase activity and the ATP-dependent RNA unwinding activity of both EIF4-A and EIF4-F.

Reactions it takes part in:
Ribosomal protein S6 kinase beta-1 => [40S ribosomal protein S6 (RPS6):Eukaryotic translation initiation factor 3 subunit A (EIF3A):40S Ribosomal Subunit] + Eukaryotic translation initiation factor 4B (EIF4B)
[Eukaryotic translation initiation factor 4E:EIF4G complex:EIF4A1+EIF4A2] + Eukaryotic translation initiation factor 4B (EIF4B) + Cap => [Eukaryotic translation initiation factor 4E:EIF4G complex:EIF4A1+EIF4A2:Eukaryotic translation initiation factor 4B (EIF4B)]
[Eukaryotic translation initiation factor 4E:EIF4G complex:EIF4A1+EIF4A2:Eukaryotic translation initiation factor 4B (EIF4B)] => Secondary Structure Unwinding
[40S ribosomal protein S6 (RPS6):Eukaryotic translation initiation factor 3 subunit A (EIF3A):40S Ribosomal Subunit] + Secondary Structure Unwinding => [Eukaryotic translation initiation factor 4E:EIF4G complex:EIF4A1+EIF4A2:Eukaryotic translation initiation factor 4B (EIF4B):Eukaryotic translation initiation factor 3 subunit A (EIF3A):40S Ribosomal Subunit]
[Eukaryotic translation initiation factor 4E:EIF4G complex:EIF4A1+EIF4A2:Eukaryotic translation initiation factor 4B (EIF4B):Eukaryotic translation initiation factor 3 subunit A (EIF3A):40S Ribosomal Subunit] + 60S Ribosomal Subunit + Elongation factors => Release of Initiation Factors + [40S Ribosomal Subunit:60S Ribosomal Subunit]